SQLE, squalene epoxidase (Macaca mulatta)

Lipid-related gene in the LIPID MAPS Proteome Database (LMP014900). Gene ID 706764.

Alternate names: squalene epoxidase;
Map Location: chromosome:8